Organism: Clostridium kluyveri (strain ATCC 8527 / DSM 555 / NBRC 12016 / NCIMB 10680 / K1)

Sub-pathway: S-adenosylmethioninamine from S-adenosyl-L-methionine
Step 1 of 1: S-adenosylmethionine decarboxylase proenzyme, gene speH (CKL_1568), UniProt A5N8H9, EC 4.1.1.50
  S-adenosyl-L-methionine + H(+) = S-adenosyl 3-(methylsulfanyl)propylamine + CO2 [RHEA:15981]
  Cofactors: pyruvate
  Evidence for the pathway: by sequence model

Pathway: S-adenosylmethioninamine biosynthesis (amine and polyamine biosynthesis) in Clostridium kluyveri (strain ATCC 8527 / DSM 555 / NBRC 12016 / NCIMB 10680 / K1).
